# SOX10 (SRY-box transcription factor 10)

Organism: Homo sapiens
Source: CollecTRI
Content: signed transcription factor to target gene interactions collected from curated and text-mined resources

Activated targets (11):
- GJC2 (gap junction protein gamma 2): ExTRI, GEREDB, NTNU curated, TFactS, TRRUST; PMID 16822525, 20695017
- EGR2 (early growth response 2): ExTRI, GEREDB; PMID 12538520, 19922439, 22492709
- COL2A1 (collagen type II alpha 1 chain): GEREDB; PMID 17026712
- TYR (tyrosinase): ExTRI, GEREDB, NTNU curated; PMID 16757562, 17516925, 21210960
- MET (MET proto-oncogene, receptor tyrosine kinase): ExTRI, GEREDB; PMID 20067553
- RET (ret proto-oncogene): DoRothEA-A, ExTRI, TFactS, TRRUST; PMID 11032856, 14523991, 19853745, 20977903, 21677782
- MIA (MIA SH3 domain containing): ExTRI, TRRUST; PMID 12783851, 24608986
- NKX2-2 (NK2 homeobox 2): GEREDB; PMID 17098222
- NES (nestin): ExTRI, GEREDB, NTNU curated, TRRUST; PMID 18923447, 19845757
- MITF (melanocyte inducing transcription factor): DoRothEA-A, ExTRI, NTNU curated, TFactS, TRRUST; PMID 10938265, 10942418, 10973953, 10982026, 15760336, 16494873, 16921166, 19026785
- COL11A2 (collagen type XI alpha 2 chain): TRRUST; PMID 12783851

Repressed targets (4):
- CNTF (ciliary neurotrophic factor): ExTRI, GEREDB, NTNU curated; PMID 16684879
- DCT (dopachrome tautomerase): ExTRI, TFactS; PMID 11543611, 14706856, 15250937, 1999537
- GJB1 (gap junction protein beta 1): ExTRI, TFactS, TRRUST; PMID 11734543, 15470753, 16494873, 16822525, 21918739
- PHOX2B (paired like homeobox 2B): ExTRI, NTNU curated; PMID 23555309

Targets with no sign in the literature, counted as activated by default (23):
- BEST1 (bestrophin 1): ExTRI, NTNU curated; PMID 20530484
- CHRNA10 (cholinergic receptor nicotinic alpha 10 subunit): ExTRI; PMID 10559384
- CHRNA2 (cholinergic receptor nicotinic alpha 2 subunit): ExTRI; PMID 19304657
- CHRNA3 (cholinergic receptor nicotinic alpha 3 subunit): ExTRI; PMID 10559384, 11044731, 19304657
- COMMD7 (COMM domain containing 7): ExTRI; PMID 21908409
- DHH (desert hedgehog signaling molecule): ExTRI; PMID 22514309
- EDNRB (endothelin receptor type B): DoRothEA-A, ExTRI, GEREDB, TFactS, TRRUST; PMID 16412618, 16623715, 16921166
- ERBB3 (erb-b2 receptor tyrosine kinase 3): ExTRI, GEREDB; PMID 11156606, 11799060, 21672228
- JAG1 (jagged canonical Notch ligand 1): ExTRI, NTNU curated; PMID 19748502
- L1CAM (L1 cell adhesion molecule): GEREDB; PMID 20696247
- MAG (myelin associated glycoprotein): ExTRI, TFactS; PMID 17325040
- MBP (myelin basic protein): ExTRI, TRRUST; PMID 11734543, 12643284, 15523643, 18160645, 23874858
- MPZ (myelin protein zero): ExTRI, GEREDB, TFactS, TRRUST; PMID 10931919, 14523991, 16373334, 18634568, 19487693, 21179557, 23874858
- PMP22 (peripheral myelin protein 22): ExTRI, TRRUST; PMID 11734543, 21411665
- PRB4 (proline rich protein BstNI subfamily 4): ExTRI; PMID 12643284
- PTN (pleiotrophin): HTRI; PMID 18786246
- SH3KBP1 (SH3 domain containing kinase binding protein 1): ExTRI; PMID 22037207
- SMARCA1 (SNF2 related chromatin remodeling ATPase 1): ExTRI; PMID 23874858
- SOD3 (superoxide dismutase 3): HTRI; PMID 18786246
- SOX10 (SRY-box transcription factor 10): ExTRI, HTRI; PMID 10931919, 10938265, 16330480, 16586440, 18703590, 18786246, 23684581
- SUFU (SUFU negative regulator of hedgehog signaling): ExTRI; PMID 21098272
- TUBB3 (tubulin beta 3 class III): ExTRI; PMID 11044731, 19304657
- ZFP91 (ZFP91 zinc finger protein, atypical E3 ubiquitin ligase): TFactS
